A drug

[Properties]
- Formula: C27H30F2N2O3. 2HCl
- Exact mass: 540.1758
- Mol weight: 541.45

[Efficacy]
- Antimigraine, Vasoconstriction suppressant

[Targets]
- CACNA1-T

[Pathways of the targets]
- Calcium signaling pathway (hsa04020)

[Class]
- Cardiovascular agent
- DG01575  Calcium channel blocker

The drug described above: Lomerizine hydrochloride (JAN)
KEGG drug D02633
Also called: Terranas (TN)

[Classification]
- Therapeutic category of drugs in Japan > 2  Agents affecting individual organs > 21  Cardiovascular agents > 219  Miscellaneous > 2190  Miscellaneous
- Drug groups > Cardiovascular agent > DG01575  Calcium channel blocker
- Target-based classification of drugs > Ion channels > Voltage-gated ion channels > Calcium channels > CACNA1-T

[Comment]
- Therapeutic category: 2190
- Product: D02633<JP>

[Cross-references]
- CAS: 101477-54-7
- PubChem: 17396803
- LigandBox: D02633
- NIKKAJI: J247.629K
